cIAP1/2 regulation of TNFAlpha-induced canonical NFKB pathway activation and suppression of default death pathways
Role of the TWEAK-Fn14-cIAP1-NF-κB Signaling Axis in the Regulation of Myogenesis and Muscle Homeostasis. Emeka K. Enwere, et al. Front Immunol. 2014;5:34. PMC3913901, Figure 2

cIAP1/2 regulation of TNFα-induced canonical NF-κB pathway activation and suppression of default death pathways. (A) The E3 ubiquitin ligases cIAP1 and cIAP2 are required for TNFα activation of canonical NF-κB signaling, and to suppress TNFα-induced caspase-8 death pathway. These two cIAPs are recruited to the TNFα receptor, TNF-R1, via their association with the adaptor protein TRAF2. Upon ligand stimulation, the cIAPs promote K63-linked polyubiquitination of RIP1, which creates a signaling scaffold (or signalosome complex) to recruit the TAK1 kinase, LUBAC, otherwise known as the linear ubiquitin chain assembly complex (consisting of Sharpin, HOIL-1L, and HOIP), and the trimeric IKK kinase complex (consisting of IKKα, IKKβ, and IKKγ/NEMO). This signalosome formation results in the activation of the IKK complex, and subsequent phosphorylation and degradation of the NF-κB inhibitor, IκB, which occurs within minutes. This allows canonical NF-κB heterodimers to form and translocate into the nucleus to alter gene expression profiles over several hours, which affects many pathways such as survival, proliferation, inflammation, muscle atrophy, and NF-κB signaling itself. This pathway is subject to negative regulation by the deubiquitinase, A20, for example. (B) In the absence of the cIAPs, the unmodified RIP1 can form a death complex with FADD and caspase-8 known as the ripoptosome. This apoptotic death pathway can also default to a necrotic-like pathway in the absence of caspase-8, through another complex called the necrosome which involves the kinases RIP1 and RIP3, mixed lineage kinase domain-like (MLKL) and the short and long forms of the phosphatase PGAM5.

Automatic matches of the figure's words to Homo sapiens gene names (unchecked): CASP8, RELA, MLKL, FADD, TRADD, TRAF2, CAP1, CAP2
